Impact of DNA Damage Response—Targeted Therapies on the Immune Response to Tumours
Impact of DNA Damage Response—Targeted Therapies on the Immune Response to Tumours. Nura Lutfi, et al. Cancers (Basel). 2021 Dec;13(23):6008. PMC8656491, F1

DDR-targeted agents that have been clinically approved or are in clinical trials. PARP-1 and PARP-2 become enzymatically active upon recognition of DNA breaks, cleave β-NAD+ and transfer ADP-ribose moieties (PARylation) onto specific amino acid residues of acceptor proteins. The kinases ATR and ATM phosphorylate hundreds of proteins, including CHK1 and CHK2, respectively, which are key mediators of the checkpoint function. Whereas ATM is activated by DNA double-strand breaks (DSBs), ATR is activated by DNA single-strand breaks (SSBs). The kinase DNA-PK is critical for DSB repair via the non-homologous end-joining pathway. The kinase WEE1 controls mitotic entry.

Candidate Homo sapiens genes, from OCR of the figure and alias matching: SSB, PARP1, PARP2, WEE1, ATM
